Organism: Granulibacter bethesdensis (strain ATCC BAA-1260 / CGDNIH1)

Sub-pathway: malonyl-CoA from acetyl-CoA
Step 1 of 1: Acetyl-coenzyme A carboxylase carboxyl transferase subunit beta, gene accD (GbCGDNIH1_2013), UniProt Q0BQJ1, EC 2.1.3.15
  N(6)-carboxybiotinyl-L-lysyl-[protein] + acetyl-CoA = N(6)-biotinyl-L-lysyl-[protein] + malonyl-CoA [RHEA:54728]
  Cofactors: Zn(2+)
  Location: Cytoplasm
  Evidence for the pathway: by sequence model

Pathway: malonyl-CoA biosynthesis (lipid metabolism) in Granulibacter bethesdensis (strain ATCC BAA-1260 / CGDNIH1).
